1-(9Z-octadecenoyl)-sn-glycero-3-phosphoethanolamine + (9Z)-octadecenoyl-CoA = 1,2-di-(9Z-octadecenoyl)-sn-glycero-3-phosphoethanolamine + CoA
Rhea reaction RHEA:37499

Left side:
- 1-(9Z-octadecenoyl)-sn-glycero-3-phosphoethanolamine [1-oleoyl-sn-glycero-3-phosphoethanolamine zwitterion]: CHEBI:74971; formula C23H46NO7P, charge 0; SMILES CCCCCCCC/C=C\CCCCCCCC(=O)OC[C@@H](O)COP(=O)([O-])OCC[NH3+]
- (9Z)-octadecenoyl-CoA [oleoyl-CoA(4−)]: CHEBI:57387; formula C39H64N7O17P3S, charge -4; SMILES CCCCCCCC/C=C\CCCCCCCC(=O)SCCNC(=O)CCNC(=O)[C@H](O)C(C)(C)COP(=O)([O-])OP(=O)([O-])OC[C@H]1O[C@@H](n2cnc3c(N)ncnc32)[C@H](O)[C@@H]1OP(=O)([O-])[O-]
Right side:
- 1,2-di-(9Z-octadecenoyl)-sn-glycero-3-phosphoethanolamine [1,2-dioleoyl-sn-glycero-3-phosphoethanolamine zwitterion]: CHEBI:74986; formula C41H78NO8P, charge 0; SMILES CCCCCCCC/C=C\CCCCCCCC(=O)OC[C@H](COP(=O)([O-])OCC[NH3+])OC(=O)CCCCCCC/C=C\CCCCCCCC
- CoA [coenzyme A(4−)]: CHEBI:57287; formula C21H32N7O16P3S, charge -4; SMILES CC(C)(COP(=O)([O-])OP(=O)([O-])OC[C@H]1O[C@@H](n2cnc3c(N)ncnc32)[C@H](O)[C@@H]1OP(=O)([O-])[O-])[C@@H](O)C(=O)NCCC(=O)NCCS
Reaction SMILES (left to right): CCCCCCCC/C=C\CCCCCCCC(=O)OC[C@@H](O)COP(=O)([O-])OCC[NH3+].CCCCCCCC/C=C\CCCCCCCC(=O)SCCNC(=O)CCNC(=O)[C@H](O)C(C)(C)COP(=O)([O-])OP(=O)([O-])OC[C@H]1O[C@@H](N2C=NC3=C2N=CN=C3N)[C@H](O)[C@@H]1OP(=O)([O-])[O-]>>CCCCCCCC/C=C\CCCCCCCC(=O)OC[C@H](COP(=O)([O-])OCC[NH3+])OC(=O)CCCCCCC/C=C\CCCCCCCC.CC(C)(COP(=O)([O-])OP(=O)([O-])OC[C@H]1O[C@@H](N2C=NC3=C2N=CN=C3N)[C@H](O)[C@@H]1OP(=O)([O-])[O-])[C@@H](O)C(=O)NCCC(=O)NCCS
Status: approved, chemically balanced.
Gene Ontology function: GO:0106262 1-acylglycerophosphoethanolamine O-acyltransferase activity
Specific form of: a 1-acyl-sn-glycero-3-phosphoethanolamine + an acyl-CoA = a 1,2-diacyl-sn-glycero-3-phosphoethanolamine + CoA (RHEA:32995)

Enzymes curated in Swiss-Prot (9 proteins, 5 organisms):
- Homo sapiens (Human): MBOAT1, Membrane-bound glycerophospholipid O-acyltransferase 1 (Q6ZNC8; physiological direction left-to-right; by similarity); MBOAT2, Membrane-bound glycerophospholipid O-acyltransferase 2 (Q6ZWT7; physiological direction left-to-right; by similarity); AGPAT5, 1-acyl-sn-glycerol-3-phosphate acyltransferase epsilon (Q9NUQ2; physiological direction left-to-right; experimental; PMID:21173190)
- Mus musculus (Mouse): Mboat1, Membrane-bound glycerophospholipid O-acyltransferase 1 (Q8BH98; physiological direction left-to-right; experimental; PMID:18287005); Mboat2, Membrane-bound glycerophospholipid O-acyltransferase 2 (Q8R3I2; physiological direction left-to-right; experimental; PMID:18287005); Agpat5, 1-acyl-sn-glycerol-3-phosphate acyltransferase epsilon (Q9D1E8; physiological direction left-to-right; by similarity)
- Saccharomyces cerevisiae (strain ATCC 204508 / S288c) (Baker's yeast): ALE1, Lysophospholipid acyltransferase (Q08548; physiological direction left-to-right; experimental; PMID:17652094)
- Gallus gallus (Chicken): mboat2, Membrane-bound glycerophospholipid O-acyltransferase 2 (Q5ZKL6; physiological direction left-to-right; by similarity)
- Rattus norvegicus (Rat): Mboat2, Membrane-bound glycerophospholipid O-acyltransferase 2 (Q3T1J2; physiological direction left-to-right; by similarity)

Literature: PMID:17652094, PMID:18287005
